Pexidartinib Predicted Metabolism Pathway (SMP0174608, PW176283)

Organism: Homo sapiens
Category: Metabolic

Summary
Metabolites of Pexidartinib are predicted with biotransformer.

Proteins
Cytochrome P450 3A4 (CYP3A4, P08684)

Compounds and other labels in the diagram
Liver

References
PMID 35536252, PMID 11181494, PMID 3460094, PMID 3267210